Pathway figure: Phytochemicals as a Complement to Cancer Chemotherapy: Pharmacological Modulation of the Autophagy-Apoptosis Pathway
Paper: Phytochemicals as a Complement to Cancer Chemotherapy: Pharmacological Modulation of the Autophagy-Apoptosis Pathway. Md. Ataur Rahman, et al. Front Pharmacol. 2021;12:639628. PMC8138161, F3
Automatic matches of the figure's words to Homo sapiens gene names (unchecked): FAS, FADD, BAX, MTOR, ULK1, ULK2, ATG13, F2

Caption: Major phytochemicals induce the signal transduction pathways that regulate autophagic and apoptotic cell death in cancer. Phytochemicals have been found to activate both the intrinsic and extrinsic apoptotic pathways by inducing a dysfunction in mitichrondria-caspase-9 and FAS-ligand-caspase-8 mediated apoptotic cell death, respectively. Phytochemicals induce ER stress and apoptotic cell death. However, some phytochemicals modulate mitichrondrial biogenesis and ensure apoptosis-autophagic cell death. Phytochemicals regulate the cell cycle and microRNA as well as cause apoptosis-autophagic cell death in cancer cells. Some phytochemicals activate autophagic signaling and inhibits cell growth and autophagy. For a detailed explanation, see the text.
